Protein ubiquitination in Mus musculus (Mouse) (part 7 of 12)

Class: Protein modification

Member: RanBP-type and C3HC4-type zinc finger-containing protein 1, gene Rbck1, UniProt Q9WUB0, EC 2.3.2.31, 2.3.2.-
  [E2 ubiquitin-conjugating enzyme]-S-ubiquitinyl-L-cysteine + [acceptor protein]-L-lysine = [E2 ubiquitin-conjugating enzyme]-L-cysteine + [acceptor protein]-N(6)-ubiquitinyl-L-lysine. PMID:31209050, PMID:32393887, PMID:34142657
  Regulation: E3 ubiquitin ligase activity is activated by linear ('Met-1'-linked) and 'Lys-63'-linked polyubiquitin chains.
  Location: Cytoplasm
  Function: Atypical E3 ubiquitin ligase that catalyzes ubiquitination of both proteins and carbohydrates, and which is involved in various processes, such as glycophagy, NF-kappa-B activation and regulation of inflammation (PubMed:32393887, PubMed:34162724, PubMed:35274759). Acts as a E3 ubiquitin-protein ligase, which accepts ubiquitin from specific E2 ubiquitin-conjugating enzymes, and then transfers it to lysine residues of protein substrates (By similarity). Also able to catalyze O-linked ubiquitination of serine and threonine residues on target proteins, instead of ubiquitinating lysine residues (PubMed:31209050, PubMed:34142657). In addition to proteins, also mediates ubiquitination of carbohydrates: predominantly forms oxyester linkages and catalyzes ubiquitination of various hexoses and pentoses, such as glycogen and maltoheptaose (PubMed:35274759). Acts as a regulator of glycophagy by catalyzing ubiquitination of glycogen, thereby promoting trafficking of ubiquitin-conjugated glycogen to lysosomes, where glycogen is degraded (By similarity). Component of the LUBAC complex which conjugates linear ('Met-1'-linked) polyubiquitin chains to substrates and plays a key role in NF-kappa-B activation and regulation of inflammation (PubMed:32393887, PubMed:34162724). LUBAC is recruited to signaling complexes and specifically conjugates linear polyubiquitin to substrate proteins, such as IKBKG, RIPK1 and/or RIPK2, thereby (1) interfering with TNF-induced cell death and (2) activating the canonical NF-kappa-B and the JNK signaling pathways (PubMed:34162724). The LUBAC complex is also involved in innate immunity by conjugating linear polyubiquitin chains at the surface of bacteria invading the cytosol to form the ubiquitin coat surrounding bacteria (By similarity). The bacterial ubiquitin coat acts as an 'eat-me' signal for xenophagy and promotes NF-kappa-B activation (By similarity). Together with OTULIN, the LUBAC complex regulates the canonical Wnt signaling during angiogenesis (By similarity). RBCK1 is not the catalytic subunit of the LUBAC complex and acts as a regulator by mediating monoubiquitination of LUBAC components (itself, RNF31 and SHARPIN): monoubiquitination creates substrates for 'cis'-linear ubiquitination by LUBAC, thereby attenuating linear ubiquitination of other targets ('trans'-linear ubiquitination) (PubMed:32393887). Within the LUBAC complex, RBCK1 may also catalyze O-linked ubiquitination on Ser and Thr residues of linear ubiquitin chains, generating heterotypic ubiquitin chains containing linear linkages with oxyester-linked branches (PubMed:34142657). RBCK1 also catalyzes ubiquitination of oxidized IREB2: heme and oxygen are necessary for IREB2 ubiquitination (By similarity). Promotes ubiquitination of TAB2 and IRF3 and their degradation by the proteasome (By similarity). Acts as a regulator of during Toll-like receptor signaling by mediating O-linked ubiquitination of Myddosome components IRAK1, IRAK2 and MYD88 (PubMed:31209050).
  Evidence for the pathway: experimental (PMID:32393887, PMID:34142657)
Member: E3 ubiquitin-protein ligase RBX1, gene Rbx1, UniProt P62878, EC 2.3.2.27, 2.3.2.32
  S-ubiquitinyl-[E2 ubiquitin-conjugating enzyme]-L-cysteine + [acceptor protein]-L-lysine = [E2 ubiquitin-conjugating enzyme]-L-cysteine + N(6)-ubiquitinyl-[acceptor protein]-L-lysine.
  S-[NEDD8-protein]-yl-[E2 NEDD8-conjugating enzyme]-L-cysteine + [cullin]-L-lysine = [E2 NEDD8-conjugating enzyme]-L-cysteine + N(6)-[NEDD8-protein]-yl-[cullin]-L-lysine.
  Location: Cytoplasm. Nucleus
  Function: E3 ubiquitin ligase component of multiple cullin-RING-based E3 ubiquitin-protein ligase (CRLs) complexes which mediate the ubiquitination and subsequent proteasomal degradation of target proteins, including proteins involved in cell cycle progression, signal transduction, transcription and transcription-coupled nucleotide excision repair (PubMed:22118460, PubMed:33590678, PubMed:35978186). CRLs complexes and ARIH1 collaborate in tandem to mediate ubiquitination of target proteins, ARIH1 mediating addition of the first ubiquitin on CRLs targets (By similarity). The functional specificity of the E3 ubiquitin-protein ligase complexes depends on the variable substrate recognition components (By similarity). As a component of the CSA complex mediates ubiquitination of Pol II subunit RPB1 at 'Lys-1268', a critical TC-NER checkpoint (By similarity). Core component of the Cul7-RING(FBXW8) ubiquitin ligase complex, which mediates the ubiquitination and subsequent proteasomal degradation of target proteins (By similarity). Core component of a Cul9-RING ubiquitin ligase complex composed of CUL9 and RBX1, which mediates mono-ubiquitination of p53/TP53 (By similarity). Through the RING-type zinc finger, seems to recruit the E2 ubiquitination enzyme, like CDC34, to the complex and brings it into close proximity to the substrate (By similarity). Probably also stimulates CDC34 autoubiquitination (By similarity). May be required for histone H3 and histone H4 ubiquitination in response to ultraviolet and for subsequent DNA repair (By similarity). Promotes the neddylation of CUL1, CUL2, CUL4 and CUL4 via its interaction with UBE2M (By similarity). The E3 ubiquitin-protein ligase activity of the complex is dependent on the neddylation of the cullin subunit (By similarity). The E3 ubiquitin-protein ligase activity is regulated by the COP9 signalosome (CSN), which restores the ligase to its inactive state and resets it for substrate recognition by reversing the activating neddylation on the cullin (By similarity). Involved in the ubiquitination of KEAP1, ENC1 and KLHL41 (By similarity). In concert with ATF2 and CUL3, promotes degradation of KAT5 thereby attenuating its ability to acetylate and activate ATM (By similarity). As part of a multisubunit complex composed of elongin BC complex (ELOB and ELOC), elongin A/ELOA, RBX1 and CUL5; polyubiquitinates monoubiquitinated POLR2A (By similarity).
  Evidence for the pathway: experimental (PMID:35978186)
Member: Roquin-1, gene Rc3h1, UniProt Q4VGL6, EC 2.3.2.27
  S-ubiquitinyl-[E2 ubiquitin-conjugating enzyme]-L-cysteine + [acceptor protein]-L-lysine = [E2 ubiquitin-conjugating enzyme]-L-cysteine + N(6)-ubiquitinyl-[acceptor protein]-L-lysine.
  Location: Cytoplasm, P-body. Cytoplasmic granule
  Function: Post-transcriptional repressor of mRNAs containing a conserved stem loop motif, called constitutive decay element (CDE), which is often located in the 3'-UTR, as in HMGXB3, ICOS, IER3, NFKBID, NFKBIZ, PPP1R10, TNF, TNFRSF4 and in many more mRNAs (PubMed:18172933, PubMed:23663784, PubMed:25026077). Cleaves translationally inactive mRNAs harboring a stem-loop (SL), often located in their 3'-UTRs, during the early phase of inflammation in a helicase UPF1-independent manner (PubMed:26000482). Binds to CDE and promotes mRNA deadenylation and degradation. This process does not involve miRNAs (PubMed:20412057, PubMed:20639877). In follicular helper T (Tfh) cells, represses of ICOS and TNFRSF4/Ox40 expression, thus preventing spontaneous Tfh cell differentiation, germinal center B-cell differentiation in the absence of immunization and autoimmunity. In resting or LPS-stimulated macrophages, controls inflammation by suppressing TNF expression. Also recognizes CDE in its own mRNA and in that of paralogous RC3H2, possibly leading to feedback loop regulation (PubMed:15917799, PubMed:23583642, PubMed:23583643). Inhibits cooperatively with ZC3H12A the differentiation of helper T cells Th17 in lungs. They repress target mRNA encoding the Th17 cell-promoting factors IL6, ICOS, REL, IRF4, NFKBID and NFKBIZ. The cooperation requires RNA-binding by RC3H1 and the nuclease activity of ZC3H12A (PubMed:25282160). Recognizes and binds mRNAs containing a hexaloop stem-loop motif, called alternative decay element (ADE) (PubMed:27010430). Together with ZC3H12A, destabilizes TNFRSF4/OX40 mRNA by binding to the conserved stem loop structure in its 3'UTR (PubMed:29244194). Able to interact with double-stranded RNA (By similarity). miRNA-binding protein that regulates microRNA homeostasis. Enhances DICER-mediated processing of pre-MIR146a but reduces mature MIR146a levels through an increase of 3' end uridylation. Both inhibits ICOS mRNA expression and they may act together to exert the suppression (PubMed:25697406). Acts as a ubiquitin E3 ligase. Pairs with E2 enzymes UBE2A, UBE2B, UBE2D2, UBE2F, UBE2G1, UBE2G2 and UBE2L3 and produces polyubiquitin chains. Shows the strongest activity when paired with UBE2N:UBE2V1 or UBE2N:UBE2V2 E2 complexes and generate both short and long polyubiquitin chains (By similarity).
  Evidence for the pathway: by similarity
Member: Roquin-2, gene Rc3h2, UniProt P0C090, EC 2.3.2.27
  S-ubiquitinyl-[E2 ubiquitin-conjugating enzyme]-L-cysteine + [acceptor protein]-L-lysine = [E2 ubiquitin-conjugating enzyme]-L-cysteine + N(6)-ubiquitinyl-[acceptor protein]-L-lysine.
  Regulation: Binding to dsRNA, but not CDE RNA, crosstalks with the E3 ubiquitin ligase activity and may inhibit ubiquitination.
  Location: Cytoplasm, P-body
  Function: Post-transcriptional repressor of mRNAs containing a conserved stem loop motif, called constitutive decay element (CDE), which is often located in the 3'-UTR, as in HMGXB3, ICOS, IER3, NFKBID, NFKBIZ, PPP1R10, TNF and in many more mRNAs. Binds to CDE and promotes mRNA deadenylation and degradation. This process does not involve miRNAs (PubMed:23663784). In follicular helper T (Tfh) cells, represses of ICOS and TNFRSF4 expression, thus preventing spontaneous Tfh cell differentiation, germinal center B-cell differentiation in the absence of immunization and autoimmunity. In resting or LPS-stimulated macrophages, controls inflammation by suppressing TNF expression. Also recognizes CDE in its own mRNA and in that of paralogous RC3H1, possibly leading to feedback loop regulation (PubMed:23583642, PubMed:23583643). Inhibits cooperatively with ZC3H12A the differentiation of helper T cells Th17 in lungs. They repress target mRNA encoding the Th17 cell-promoting factors IL6, ICOS, REL, IRF4, NFKBID and NFKBIZ. The cooperation requires RNA-binding by RC3H1 and the nuclease activity of ZC3H12A (PubMed:25282160). miRNA-binding protein that regulates microRNA homeostasis. Enhances DICER-mediated processing of pre-MIR146a but reduces mature MIR146a levels through an increase of 3' end uridylation. Both inhibits ICOS mRNA expression and they may act together to exert the suppression (PubMed:25697406). Acts as a ubiquitin E3 ligase. Pairs with E2 enzymes UBE2B, UBE2D2, UBE2E2, UBE2E3, UBE2G2, UBE2K and UBE2Q2 and produces polyubiquitin chains. Shows the strongest activity when paired with UBE2N:UBE2V1 or UBE2N:UBE2V2 E2 complexes and generate both short and long polyubiquitin chains. Involved in the ubiquitination of MAP3K5 (By similarity). Able to interact with double-stranded RNA (dsRNA).
  Evidence for the pathway: by similarity
Member: RING finger and CHY zinc finger domain-containing protein 1, gene Rchy1, UniProt Q9CR50, EC 2.3.2.27
  S-ubiquitinyl-[E2 ubiquitin-conjugating enzyme]-L-cysteine + [acceptor protein]-L-lysine = [E2 ubiquitin-conjugating enzyme]-L-cysteine + N(6)-ubiquitinyl-[acceptor protein]-L-lysine.
  Location: Nucleus. Nucleus speckle. Cytoplasm
  Function: E3 ubiquitin-protein ligase that mediates ubiquitination of target proteins, including p53/TP53, TP73, HDAC1 and CDKN1B (By similarity). Mediates ubiquitination and degradation of p53/TP53; preferentially acts on tetrameric p53/TP53 (By similarity). Catalyzes monoubiquitinates the translesion DNA polymerase POLH (PubMed:12654245). Involved in the ribosome-associated quality control (RQC) pathway, which mediates the extraction of incompletely synthesized nascent chains from stalled ribosomes: RCHY1 acts downstream of NEMF and recognizes CAT tails associated with stalled nascent chains, leading to their ubiquitination and degradation (By similarity).
  Evidence for the pathway: by similarity
Member: E3 ubiquitin-protein ligase rififylin, gene Rffl, UniProt Q6ZQM0, EC 2.3.2.27
  S-ubiquitinyl-[E2 ubiquitin-conjugating enzyme]-L-cysteine + [acceptor protein]-L-lysine = [E2 ubiquitin-conjugating enzyme]-L-cysteine + N(6)-ubiquitinyl-[acceptor protein]-L-lysine.
  Location: Cytoplasm, cytosol. Cell membrane; Peripheral membrane protein. Recycling endosome membrane; Peripheral membrane protein
  Function: E3 ubiquitin-protein ligase that regulates several biological processes through the ubiquitin-mediated proteasomal degradation of various target proteins. Mediates 'Lys-48'-linked polyubiquitination of PRR5L and its subsequent proteasomal degradation thereby indirectly regulating cell migration through the mTORC2 complex. Also ubiquitinates the caspases CASP8 and CASP10, promoting their proteasomal degradation, to negatively regulate apoptosis downstream of death domain receptors. Also negatively regulates the tumor necrosis factor-mediated signaling pathway through targeting of RIPK1 to ubiquitin-mediated proteasomal degradation. Negatively regulates p53/TP53 through its direct ubiquitination and targeting to proteasomal degradation. Indirectly, may also negatively regulate p53/TP53 through ubiquitination and degradation of SFN. May also play a role in endocytic recycling.
  Evidence for the pathway: by similarity
Member: E3 ubiquitin-protein ligase RFWD3, gene Rfwd3, UniProt Q8CIK8, EC 2.3.2.27
  S-ubiquitinyl-[E2 ubiquitin-conjugating enzyme]-L-cysteine + [acceptor protein]-L-lysine = [E2 ubiquitin-conjugating enzyme]-L-cysteine + N(6)-ubiquitinyl-[acceptor protein]-L-lysine.
  Location: Nucleus. Nucleus, PML body. Cytoplasm
  Function: E3 ubiquitin-protein ligase required for the repair of DNA interstrand cross-links (ICL) in response to DNA damage. Plays a key role in RPA-mediated DNA damage signaling and repair. Acts by mediating ubiquitination of the RPA complex (RPA1, RPA2 and RPA3 subunits) and RAD51 at stalled replication forks, leading to remove them from DNA damage sites and promote homologous recombination. Also mediates the ubiquitination of p53/TP53 in the late response to DNA damage, and acts as a positive regulator of p53/TP53 stability, thereby regulating the G1/S DNA damage checkpoint. May act by catalyzing the formation of short polyubiquitin chains on p53/TP53 that are not targeted to the proteasome. In response to ionizing radiation, interacts with MDM2 and enhances p53/TP53 ubiquitination, possibly by restricting MDM2 from extending polyubiquitin chains on ubiquitinated p53/TP53. Required to translesion DNA synthesis across DNA-protein cross-link adducts by catalyzing ubiquitination of proteins on single-stranded DNA (ssDNA).
  Evidence for the pathway: by similarity
Member: E3 ubiquitin-protein ligase RING1, gene Ring1, UniProt O35730, EC 2.3.2.27
  S-ubiquitinyl-[E2 ubiquitin-conjugating enzyme]-L-cysteine + [acceptor protein]-L-lysine = [E2 ubiquitin-conjugating enzyme]-L-cysteine + N(6)-ubiquitinyl-[acceptor protein]-L-lysine.
  Location: Nucleus speckle
Member: E3 ubiquitin-protein ligase RLIM, gene Rlim, UniProt Q9WTV7, EC 2.3.2.27
  S-ubiquitinyl-[E2 ubiquitin-conjugating enzyme]-L-cysteine + [acceptor protein]-L-lysine = [E2 ubiquitin-conjugating enzyme]-L-cysteine + N(6)-ubiquitinyl-[acceptor protein]-L-lysine.
  Location: Nucleus
Member: E3 ubiquitin-protein ligase RNF10, gene Rnf10, UniProt Q3UIW5, EC 2.3.2.27
  S-ubiquitinyl-[E2 ubiquitin-conjugating enzyme]-L-cysteine + [acceptor protein]-L-lysine = [E2 ubiquitin-conjugating enzyme]-L-cysteine + N(6)-ubiquitinyl-[acceptor protein]-L-lysine.
  Location: Cytoplasm. Nucleus
  Function: E3 ubiquitin-protein ligase that catalyzes monoubiquitination of 40S ribosomal proteins RPS2/us5 and RPS3/us3 in response to ribosome stalling. Part of a ribosome quality control that takes place when ribosomes have stalled during translation initiation (iRQC) or elongation. The ribosome quality control is activated in response to ribosome subunit imbalance, amino acid starvation or downstream the EIF2AK4/GCN2-mediated integrated stress response (ISR). RNF10 acts by mediating monoubiquitination of RPS2/us5 and RPS3/us3: monoubiquitinated RPS2/us5 and RPS3/us3 are then recognized by RIOK3 kinase, leading to 18S non-functional rRNA decay and degradation of the 40S ribosomal subunit. The action of RNF10 in iRQC is counteracted by USP10.
  Evidence for the pathway: by similarity
Member: E3 ubiquitin-protein ligase RNF103, gene Rnf103, UniProt Q9R1W3, EC 2.3.2.27
  S-ubiquitinyl-[E2 ubiquitin-conjugating enzyme]-L-cysteine + [acceptor protein]-L-lysine = [E2 ubiquitin-conjugating enzyme]-L-cysteine + N(6)-ubiquitinyl-[acceptor protein]-L-lysine.
  Location: Endoplasmic reticulum membrane; Multi-pass membrane protein
Member: E3 ubiquitin-protein ligase Arkadia, gene Rnf111, UniProt Q99ML9, EC 2.3.2.27
  S-ubiquitinyl-[E2 ubiquitin-conjugating enzyme]-L-cysteine + [acceptor protein]-L-lysine = [E2 ubiquitin-conjugating enzyme]-L-cysteine + N(6)-ubiquitinyl-[acceptor protein]-L-lysine. PMID:23530056
  Regulation: Binds free ubiquitin non-covalently via its RING-type zinc finger. Ubiquitin-binding leads to enhance the E3 ubiquitin-protein ligase activity by stabilizing the ubiquitin-conjugating enzyme E2 (donor ubiquitin) in the 'closed' conformation and activating ubiquitin transfer.
  Location: Nucleus. Cytoplasm. Nucleus, PML body
  Function: E3 ubiquitin-protein ligase required for mesoderm patterning during embryonic development (PubMed:11298452). Acts as an enhancer of the transcriptional responses of the SMAD2/SMAD3 effectors, which are activated downstream of BMP (PubMed:14657019). Acts by mediating ubiquitination and degradation of SMAD inhibitors such as SMAD7, inducing their proteasomal degradation and thereby enhancing the transcriptional activity of TGF-beta and BMP (PubMed:14657019). In addition to enhance transcription of SMAD2/SMAD3 effectors, also regulates their turnover by mediating their ubiquitination and subsequent degradation, coupling their activation with degradation, thereby ensuring that only effectors 'in use' are degraded (By similarity). Activates SMAD3/SMAD4-dependent transcription by triggering signal-induced degradation of SNON isoform of SKIL (By similarity). Associates with UBE2D2 as an E2 enzyme (By similarity). Specifically binds polysumoylated chains via SUMO interaction motifs (SIMs) and mediates ubiquitination of sumoylated substrates (PubMed:23530056). Catalyzes 'Lys-63'-linked ubiquitination of sumoylated XPC in response to UV irradiation, promoting nucleotide excision repair (By similarity). Mediates ubiquitination and degradation of sumoylated PML (PubMed:23530056). The regulation of the BMP-SMAD signaling is however independent of sumoylation and is not dependent of SUMO interaction motifs (SIMs) (PubMed:23530056).
Member: RING finger protein 112, gene Rnf112, UniProt Q96DY5, EC 2.3.2.27
  S-ubiquitinyl-[E2 ubiquitin-conjugating enzyme]-L-cysteine + [acceptor protein]-L-lysine = [E2 ubiquitin-conjugating enzyme]-L-cysteine + N(6)-ubiquitinyl-[acceptor protein]-L-lysine.
  Location: Membrane; Multi-pass membrane protein. Membrane; Peripheral membrane protein. Cytoplasm. Nucleus. Nucleus, nuclear body. Nucleus, nucleoplasm. Endosome. Cytoplasmic vesicle, secretory vesicle, synaptic vesicle. Postsynaptic density. Perikaryon. Cell projection, neuron projection
  Evidence for the pathway: curator inference
Member: E3 ubiquitin-protein ligase RNF114, gene Rnf114, UniProt Q9ET26, EC 2.3.2.27
  S-ubiquitinyl-[E2 ubiquitin-conjugating enzyme]-L-cysteine + [acceptor protein]-L-lysine = [E2 ubiquitin-conjugating enzyme]-L-cysteine + N(6)-ubiquitinyl-[acceptor protein]-L-lysine.
  Location: Cytoplasm. Nucleus
  Function: E3 ubiquitin-protein ligase that promotes the ubiquitination of various substrates. In turn, participates in the regulation of many biological processes including cell cycle, apoptosis, osteoclastogenesis as well as innate or adaptive immunity. Acts as negative regulator of NF-kappa-B-dependent transcription by promoting the ubiquitination and stabilization of the NF-kappa-B inhibitor TNFAIP3. May promote the ubiquitination of TRAF6 as well. Also acts as a negative regulator of T-cell activation. Inhibits cellular dsRNA responses and interferon production by targeting MAVS component for proteasomal degradation. Ubiquitinates the CDK inhibitor CDKN1A leading to its degradationand probably also CDKN1B and CDKN1C. This activity stimulates cell cycle G1-to-S phase transition and suppresses cellular senescence. May play a role in spermatogenesis.
  Evidence for the pathway: by similarity
Member: E3 ubiquitin-protein ligase RNF115, gene Rnf115, UniProt Q9D0C1, EC 2.3.2.27
  S-ubiquitinyl-[E2 ubiquitin-conjugating enzyme]-L-cysteine + [acceptor protein]-L-lysine = [E2 ubiquitin-conjugating enzyme]-L-cysteine + N(6)-ubiquitinyl-[acceptor protein]-L-lysine. PMID:17462600, PMID:23418353
  Location: Cytoplasm. Cytoplasmic vesicle, phagosome. Nucleus. Endoplasmic reticulum. Golgi apparatus
  Function: E3 ubiquitin-protein ligase that catalyzes the 'Lys-48'- and/or 'Lys-63'-linked polyubiquitination of various substrates and thereby plays a role in a number of signaling pathways including autophagy, innate immunity, cell proliferation and cell death (PubMed:36281581). Plays a role in the endosomal trafficking and degradation of membrane receptors including EGFR, FLT3, MET and CXCR4 through their polyubiquitination. Participates together with BST2 in antiviral immunity by facilitating the internalization of HIV-1 virions into intracellular vesicles leading to their lysosomal degradation. Also possesses an antiviral activity independently of BST2 by promoting retroviral GAG proteins ubiquitination, redistribution to endo-lysosomal compartments and, ultimately, lysosomal degradation. Catalyzes distinct types of ubiquitination on MAVS and STING1 at different phases of viral infection to promote innate antiviral response. Mediates the 'Lys-48'-linked ubiquitination of MAVS leading to its proteasomal degradation and ubiquitinates STING1 via 'Lys-63'-linked polyubiquitination, critical for its oligomerization and the subsequent recruitment of TBK1 (PubMed:33139700). Plays a positive role in the autophagosome-lysosome fusion by interacting with STX17 and enhancing its stability without affecting 'Lys-48'- or 'Lys-63'-linked polyubiquitination levels, which in turn promotes autophagosome maturation. Negatively regulates TLR-induced expression of pro-inflammatory cytokines by catalyzing 'Lys-11'-linked ubiquitination of RAB1A and RAB13 to inhibit post-ER trafficking of TLRs to the Golgi by RAB1A and subsequently from the Golgi apparatus to the cell surface by RAB13.
  Evidence for the pathway: experimental (PMID:17462600, PMID:23418353)
Member: E3 ubiquitin ligase Rnf121, gene Rnf121, UniProt Q8R1Z9, EC 2.3.2.27
  S-ubiquitinyl-[E2 ubiquitin-conjugating enzyme]-L-cysteine + [acceptor protein]-L-lysine = [E2 ubiquitin-conjugating enzyme]-L-cysteine + N(6)-ubiquitinyl-[acceptor protein]-L-lysine.
  Location: Endoplasmic reticulum membrane; Multi-pass membrane protein
  Evidence for the pathway: by similarity
Member: E3 ubiquitin-protein ligase RNF123, gene Rnf123, UniProt Q5XPI3, EC 2.3.2.27
  S-ubiquitinyl-[E2 ubiquitin-conjugating enzyme]-L-cysteine + [acceptor protein]-L-lysine = [E2 ubiquitin-conjugating enzyme]-L-cysteine + N(6)-ubiquitinyl-[acceptor protein]-L-lysine.
  Location: Cytoplasm
  Evidence for the pathway: by similarity
Member: E3 ubiquitin-protein ligase RNF125, gene Rnf125, UniProt Q9D9R0, EC 2.3.2.27
  S-ubiquitinyl-[E2 ubiquitin-conjugating enzyme]-L-cysteine + [acceptor protein]-L-lysine = [E2 ubiquitin-conjugating enzyme]-L-cysteine + N(6)-ubiquitinyl-[acceptor protein]-L-lysine.
  Location: Golgi apparatus membrane; Lipid-anchor
  Evidence for the pathway: by similarity
Member: E3 ubiquitin-protein ligase RNF126, gene Rnf126, UniProt Q91YL2, EC 2.3.2.27
  S-ubiquitinyl-[E2 ubiquitin-conjugating enzyme]-L-cysteine + [acceptor protein]-L-lysine = [E2 ubiquitin-conjugating enzyme]-L-cysteine + N(6)-ubiquitinyl-[acceptor protein]-L-lysine. PMID:23418353
  Location: Cytoplasm. Nucleus
  Function: E3 ubiquitin-protein ligase that mediates ubiquitination oF target proteins (By similarity). Depending on the associated E2 ligase, mediates 'Lys-27'-, 'Lys-29'-, 'Lys-48'- and/or 'Lys-63'-linked polyubiquitination of substrates (PubMed:23418353). Part of a BAG6-dependent quality control process ensuring that proteins of the secretory pathway that are mislocalized to the cytosol are degraded by the proteasome (By similarity). Probably acts by providing the ubiquitin ligase activity associated with the BAG6 complex and be responsible for ubiquitination of the hydrophobic mislocalized proteins and their targeting to the proteasome (By similarity). May also play a role in the endosomal recycling of IGF2R, the cation-independent mannose-6-phosphate receptor (By similarity). May play a role in the endosomal sorting and degradation of several membrane receptors including EGFR, FLT3, MET and CXCR4, by mediating their ubiquitination (PubMed:23418353). By ubiquitinating CDKN1A/p21 and targeting it for degradation, may also promote cell proliferation (By similarity). May monoubiquitinate AICDA (By similarity). Acts as a regulator of DNA repair by mediating 'Lys-27'- and 'Lys-29'-linked polyubiquitination of MRE11, thereby promoting the exonuclease activity of MRE11 (By similarity).
  Evidence for the pathway: experimental (PMID:23418353)
Member: E3 ubiquitin-protein ligase RNF128, gene Rnf128, UniProt Q9D304, EC 2.3.2.27
  S-ubiquitinyl-[E2 ubiquitin-conjugating enzyme]-L-cysteine + [acceptor protein]-L-lysine = [E2 ubiquitin-conjugating enzyme]-L-cysteine + N(6)-ubiquitinyl-[acceptor protein]-L-lysine.
  Location: Cytoplasm. Endomembrane system; Single-pass membrane protein. Cytoplasm, cytoskeleton. Cytoplasm, perinuclear region
  Function: E3 ubiquitin-protein ligase that catalyzes 'Lys-27', 'Lys-48'- or 'Lys-63'-linked polyubiquitin chains formation and plays a role in different biological processes such as modulation of immune response, cytoskeletal dynamics or protein homeostasis (PubMed:12705856, PubMed:37344492). Inhibits IL2 and IL4 transcription, thereby playing an important role in the induction of the anergic phenotype, a long-term stable state of T-lymphocyte unresponsiveness to antigenic stimulation associated with the blockade of interleukin production. Ubiquitinates ARPC5 with 'Lys-48' linkages and COR1A with 'Lys-63' linkages leading to their degradation, down-regulation of these cytoskeletal components results in impaired lamellipodium formation and reduced accumulation of F-actin at the immunological synapse. Functions in the patterning of the dorsal ectoderm; sensitizes ectoderm to respond to neural-inducing signals. Plays a positive role in innate immune response by promoting 'Lys-63'-linked ubiquitination of TBK1 after RNA- or DNA-virus infection. Regulates alveolar macrophage activation and neutrophil infiltration by interacting with TLR4, targeting it for degradation, and inhibiting NF-kappa-B activation, hence decreasing pro-inflammatory cytokines (PubMed:37344492). Negatively regulates the IL-3/STAT5 signaling pathway by facilitating 'Lys-27'-linked polyubiquitination of IL3RA leading to its degradation via lysosomal pathway. Directly regulates the N-glycosylation process in the endoplasmic reticulum by targeting the glycosyl-transferase RPN1 for ubiquitination and degradation. Other substrates targeted for degradation by RNF128 include transmembrane proteins CD40L, CD83 or the tetraspanin CD151.
  Evidence for the pathway: by similarity
Member: E3 ubiquitin-protein ligase RNF13, gene Rnf13, UniProt O54965, EC 2.3.2.27
  S-ubiquitinyl-[E2 ubiquitin-conjugating enzyme]-L-cysteine + [acceptor protein]-L-lysine = [E2 ubiquitin-conjugating enzyme]-L-cysteine + N(6)-ubiquitinyl-[acceptor protein]-L-lysine. PMID:19292867
  Location: Endoplasmic reticulum membrane; Single-pass type I membrane protein. Late endosome membrane; Single-pass type I membrane protein. Lysosome membrane; Single-pass type I membrane protein. Nucleus inner membrane; Single-pass type I membrane protein
  Evidence for the pathway: experimental (PMID:19292867)
Member: E3 ubiquitin-protein ligase RNF130, gene Rnf130, UniProt Q8VEM1, EC 2.3.2.27
  S-ubiquitinyl-[E2 ubiquitin-conjugating enzyme]-L-cysteine + [acceptor protein]-L-lysine = [E2 ubiquitin-conjugating enzyme]-L-cysteine + N(6)-ubiquitinyl-[acceptor protein]-L-lysine.
  Location: Membrane; Single-pass type I membrane protein. Cytoplasm
  Function: Acts as an E3 ubiquitin-protein ligase (By similarity). May have a role during the programmed cell death of hematopoietic cells.
Member: E3 ubiquitin-protein ligase RNF133, gene Rnf133, UniProt Q14B02, EC 2.3.2.27
  S-ubiquitinyl-[E2 ubiquitin-conjugating enzyme]-L-cysteine + [acceptor protein]-L-lysine = [E2 ubiquitin-conjugating enzyme]-L-cysteine + N(6)-ubiquitinyl-[acceptor protein]-L-lysine. PMID:18574499
  Location: Endoplasmic reticulum membrane; Single-pass membrane protein
  Function: Has E3 ubiquitin-protein ligase activity (PubMed:18574499). Plays a role in male fecundity through the interaction with the E2 ubituitin-protein ligase UBE2J1 (PubMed:35831855).
  Evidence for the pathway: experimental (PMID:18574499)
Member: E3 ubiquitin-protein ligase RNF135, gene Rnf135, UniProt Q9CWS1, EC 2.3.2.27
  S-ubiquitinyl-[E2 ubiquitin-conjugating enzyme]-L-cysteine + [acceptor protein]-L-lysine = [E2 ubiquitin-conjugating enzyme]-L-cysteine + N(6)-ubiquitinyl-[acceptor protein]-L-lysine.
  Location: Cytoplasm. Cytoplasm, Stress granule
  Function: E2-dependent E3 ubiquitin-protein ligase that functions as a RIGI coreceptor in the sensing of viral RNAs in cell cytoplasm and the activation of the antiviral innate immune response (PubMed:21147464, PubMed:23950712, PubMed:28469175, PubMed:31006531). Together with the UBE2D3, UBE2N and UB2V1 E2 ligases, catalyzes the 'Lys-63'-linked polyubiquitination of RIGI oligomerized on viral RNAs, an essential step in the activation of the RIG-I signaling pathway (PubMed:21147464, PubMed:28469175, PubMed:31006531). Through a ubiquitin-independent parallel mechanism, which consists in bridging RIGI filaments forming on longer viral RNAs, further activates the RIG-I signaling pathway (PubMed:31006531). This second mechanism that synergizes with the ubiquitin-dependent one would thereby allow an RNA length-dependent regulation of the RIG-I signaling pathway (PubMed:31006531). Associated with the E2 ligase UBE2N, also constitutively synthesizes unanchored 'Lys-63'-linked polyubiquitin chains that may also activate the RIG-I signaling pathway (By similarity). It is not involved in the innate immune response against DNA viruses (PubMed:21147464).
  Evidence for the pathway: experimental (PMID:21147464)
Member: E3 ubiquitin-protein ligase RNF138, gene Rnf138, UniProt Q9CQE0, EC 2.3.2.27
  S-ubiquitinyl-[E2 ubiquitin-conjugating enzyme]-L-cysteine + [acceptor protein]-L-lysine = [E2 ubiquitin-conjugating enzyme]-L-cysteine + N(6)-ubiquitinyl-[acceptor protein]-L-lysine.
  Location: Chromosome
  Function: E3 ubiquitin-protein ligase involved in DNA damage response by promoting DNA resection and homologous recombination. Recruited to sites of double-strand breaks following DNA damage and specifically promotes double-strand break repair via homologous recombination. Two different, non-exclusive, mechanisms have been proposed. According to a report, regulates the choice of double-strand break repair by favoring homologous recombination over non-homologous end joining (NHEJ): acts by mediating ubiquitination of XRCC5/Ku80, leading to remove the Ku complex from DNA breaks, thereby promoting homologous recombination. According to another report, cooperates with UBE2Ds E2 ubiquitin ligases (UBE2D1, UBE2D2, UBE2D3 or UBE2D4) to promote homologous recombination by mediating ubiquitination of RBBP8/CtIP. Together with NLK, involved in the ubiquitination and degradation of TCF/LEF. Also exhibits auto-ubiquitination activity in combination with UBE2K. May act as a negative regulator in the Wnt/beta-catenin-mediated signaling pathway.
  Evidence for the pathway: by similarity
Member: E3 ubiquitin-protein ligase RNF139, gene Rnf139, UniProt Q7TMV1, EC 2.3.2.27
  S-ubiquitinyl-[E2 ubiquitin-conjugating enzyme]-L-cysteine + [acceptor protein]-L-lysine = [E2 ubiquitin-conjugating enzyme]-L-cysteine + N(6)-ubiquitinyl-[acceptor protein]-L-lysine.
  Location: Endoplasmic reticulum membrane; Multi-pass membrane protein
  Evidence for the pathway: by similarity
Member: E3 ubiquitin-protein ligase RNF14, gene Rnf14, UniProt Q9JI90, EC 2.3.2.31
  [E2 ubiquitin-conjugating enzyme]-S-ubiquitinyl-L-cysteine + [acceptor protein]-L-lysine = [E2 ubiquitin-conjugating enzyme]-L-cysteine + [acceptor protein]-N(6)-ubiquitinyl-L-lysine.
  Location: Cytoplasm. Nucleus
  Evidence for the pathway: by similarity
Member: E3 ubiquitin-protein ligase RNF144A, gene Rnf144a, UniProt Q925F3, EC 2.3.2.31
  [E2 ubiquitin-conjugating enzyme]-S-ubiquitinyl-L-cysteine + [acceptor protein]-L-lysine = [E2 ubiquitin-conjugating enzyme]-L-cysteine + [acceptor protein]-N(6)-ubiquitinyl-L-lysine.
  Location: Cell membrane; Single-pass membrane protein. Cytoplasmic vesicle membrane
  Function: E3 ubiquitin-protein ligase which accepts ubiquitin from E2 ubiquitin-conjugating enzymes UBE2L3 and UBE2L6 in the form of a thioester and then directly transfers the ubiquitin to targeted substrates. Mediates the ubiquitination and degradation of the DNA damage kinase PRKDC during DNA damage. Positively regulates DNA virus or exogenous cytosolic DNA-triggered innate immune response by mediating STING1 ubiquitination and increasing its 'Lys-6'-linked ubiquitination and translocation from the endoplasmic reticulum to the Golgi leading to downstream signaling pathways. Plays a positive role in EGF-dependent cell proliferation by prolonging EGF/EGFR signaling during EGF stimulation through EGFR ubiquitination. Increases ERK activity independently of EGFR signaling by promoting polyubiquitination and subsequent degradation of VRK3 in the cytosol.
Member: E3 ubiquitin-protein ligase RNF144B, gene Rnf144b, UniProt Q8BKD6, EC 2.3.2.31
  [E2 ubiquitin-conjugating enzyme]-S-ubiquitinyl-L-cysteine + [acceptor protein]-L-lysine = [E2 ubiquitin-conjugating enzyme]-L-cysteine + [acceptor protein]-N(6)-ubiquitinyl-L-lysine.
  Location: Mitochondrion membrane; Single-pass membrane protein. Cytoplasm
  Function: E3 ubiquitin-protein ligase which accepts ubiquitin from E2 ubiquitin-conjugating enzymes UBE2L3 and UBE2L6 in the form of a thioester and then directly transfers the ubiquitin to targeted substrates such as LCMT2, thereby promoting their degradation. Induces apoptosis via a p53/TP53-dependent but caspase-independent mechanism. Plays a crucial role in maintaining the genomic stability by controlling the degradation of multiple proteins involved in mitotic progression and DNA damage. Regulates epithelial homeostasis by mediating degradation of CDKN1A and isoform 2 of TP63. Plays a regulatory role in innate immunity by negatively regulating IRF3 activation and IFN-beta production. Mechanistically, inhibits TBK1 phosphorylation and 'Lys-63'-linked polyubiquitination independently of its E3 ligase activity. Alternatively, promotes 'Lys-27' and 'Lys-33'-linked ubiquitination of IFIH1/MDA5, promoting selective autophagic degradation of IFIH1/MDA5 to inhibit antiviral response (PubMed:39285245).
Member: E3 ubiquitin-protein ligase RNF146, gene Rnf146, UniProt Q9CZW6, EC 2.3.2.27
  S-ubiquitinyl-[E2 ubiquitin-conjugating enzyme]-L-cysteine + [acceptor protein]-L-lysine = [E2 ubiquitin-conjugating enzyme]-L-cysteine + N(6)-ubiquitinyl-[acceptor protein]-L-lysine. PMID:21825151, PMID:25327252, PMID:38272024
  Regulation: The RING-type domain is predominantly in an inactive state (PubMed:25327252). Poly-ADP-ribose-binding triggers the allosteric switch to the RING-active state, promoting E3 ubiquitin-protein ligase activity (PubMed:25327252).
  Location: Cytoplasm, cytosol. Nucleus
  Evidence for the pathway: experimental (PMID:21825151, PMID:25327252, PMID:38272024)
Member: E3 ubiquitin-protein ligase RNF149, gene Rnf149, UniProt Q3U2C5, EC 2.3.2.27
  S-ubiquitinyl-[E2 ubiquitin-conjugating enzyme]-L-cysteine + [acceptor protein]-L-lysine = [E2 ubiquitin-conjugating enzyme]-L-cysteine + N(6)-ubiquitinyl-[acceptor protein]-L-lysine.
  Location: Membrane; Single-pass membrane protein
